EC 2.4.1.136: gallate 1-beta-glucosyltransferase (BRENDA)
Reaction: UDP-glucose + gallate = UDP + 1-galloyl-beta-D-glucose
Class: Transferases > Glycosyltransferases > Hexosyltransferases
Synonyms: glucosyltransferase, uridine diphosphoglucose-vanillate 1-, UDP-glucose-vanillate 1-glucosyltransferase, UDP-glucose:gallate glucosyltransferase, UDP-glucose:vanillate 1-O-glucosyltransferase
KEGG pathways: Biosynthesis of secondary metabolites; Phenylpropanoid biosynthesis
MetaCyc pathways: benzoyl-beta-D-glucopyranose biosynthesis; cinnamate esters biosynthesis; galloylated catechin biosynthesis; pentagalloylglucose biosynthesis; sinapate ester biosynthesis

Protein in Eucalyptus camaldulensis: A0A2Z5V6P3, A0A2Z5V6P8, A0A2Z5V6P9, A0A2Z5VC92 [Tahara 2018]
Natural substrates and products in Eucalyptus camaldulensis: UDP-glucose + gallate -> UDP + 1-galloyl-beta-D-glucose [Tahara 2018]
Substrates and products in Eucalyptus camaldulensis: the UGT84A proteins catalyze esterification of UDP-glucose and gallic acid to form 1-O-galloyl-beta-D-glucose. UGT84A25a and -26a also form 1-O-glucose esters of other structurally related hydroxybenzoic and hydroxycinnamic acids with a preference for hydroxybenzoic acids, substrate specificity, overview. UGT84A25b and UGT84A26b are predicted to have similar substrate specificity as UGT84A25a and UGT84A26a. UGT84A25a can be classified as 1-O-ester-forming glucosyltransferases with a preference for hydroxybenzoic acids as glucose acceptor [Tahara 2018]; the UGT84A proteins catalyze esterification of UDP-glucose and gallic acid to form 1-O-galloyl-beta-D-glucose. UGT84A25a and -26a also form 1-O-glucose esters of other structurally related hydroxybenzoic and hydroxycinnamic acids with a preference for hydroxybenzoic acids, substrate specificity, overview. UGT84A25b and UGT84A26b are predicted to have similar substrate specificity as UGT84A25a and UGT84A26a. UGT84A26a can be classified as 1-O-ester-forming glucosyltransferases with a preference for hydroxybenzoic acids as glucose acceptor [Tahara 2018]; the UGT84A proteins catalyze esterification of UDP-glucose and gallic acid to form 1-O-galloyl-beta-D-glucose. UGT84A25a and -26a also form 1-O-glucose esters of other structurally related hydroxybenzoic and hydroxycinnamic acids with a preference for hydroxybenzoic acids. UGT84A25b and UGT84A26b are predicted to have similar substrate specificity as UGT84A25a and UGT84A26a [Tahara 2018]; UDP-glucose + caffeate -> UDP + 1-caffeoyl-beta-D-glucose [Tahara 2018]; UDP-glucose + ferulate -> UDP + 1-feruloyl-beta-D-glucose [Tahara 2018]; UDP-glucose + protocatechuate -> UDP + 1-protocatechuoyl-beta-D-glucose [Tahara 2018]; UDP-glucose + sinapate -> UDP + 1-sinapoyl-beta-D-glucose [Tahara 2018]; UDP-glucose + vanillate -> UDP + 1-vanilloyl-beta-D-glucose [Tahara 2018]
KM in Eucalyptus camaldulensis: 0.103 mM for vanillate (pH 6.0, 30°C, recombinant enzyme) [Tahara 2018]; 0.111 mM for vanillate (pH 6.0, 30°C, recombinant enzyme) [Tahara 2018]; 0.149 mM for protocatechuate (pH 6.0, 30°C, recombinant enzyme) [Tahara 2018]; 0.168 mM for gallate (pH 6.0, 30°C, recombinant enzyme) [Tahara 2018]; 0.17 mM for protocatechuate (pH 6.0, 30°C, recombinant enzyme) [Tahara 2018]; 0.19 mM for gallate (pH 6.0, 30°C, recombinant enzyme) [Tahara 2018]
kcat in Eucalyptus camaldulensis: 10.1 s-1 for protocatechuate (pH 6.0, 30°C, recombinant enzyme) [Tahara 2018]; 10.4 s-1 for vanillate (pH 6.0, 30°C, recombinant enzyme) [Tahara 2018]; 10.7 s-1 for gallate (pH 6.0, 30°C, recombinant enzyme) [Tahara 2018]; 12.6 s-1 for vanillate (pH 6.0, 30°C, recombinant enzyme) [Tahara 2018]; 12.7 s-1 for protocatechuate (pH 6.0, 30°C, recombinant enzyme) [Tahara 2018]; 13.5 s-1 for gallate (pH 6.0, 30°C, recombinant enzyme) [Tahara 2018]
kcat/KM in Eucalyptus camaldulensis: 56.32 mM-1 s-1 for gallate (pH 6.0, 30°C, recombinant enzyme) [Tahara 2018]; 67.79 mM-1 s-1 for protocatechuate (pH 6.0, 30°C, recombinant enzyme) [Tahara 2018]; 74.71 mM-1 s-1 for protocatechuate (pH 6.0, 30°C, recombinant enzyme) [Tahara 2018]; 80.34 mM-1 s-1 for gallate (pH 6.0, 30°C, recombinant enzyme) [Tahara 2018]; 93.69 mM-1 s-1 for vanillate (pH 6.0, 30°C, recombinant enzyme) [Tahara 2018]; 122.33 mM-1 s-1 for vanillate (pH 6.0, 30°C, recombinant enzyme) [Tahara 2018]
Function in Eucalyptus camaldulensis: evolution (phylogenetic analysis classifies four of seven isolated genes as UDP glycosyltransferase (UGT) 84A subfamily proteins (UGT84A25a, -b, UGT84A26a, -b). In vitro enzyme assays show that the UGT84A proteins catalyze esterification of UDP-glucose and gallic acid to form 1-O-galloyl-beta-D-glucose. UGT84A25a and -26a also form 1-O-glucose esters of other structurally related hydroxybenzoic and hydroxycinnamic acids with a preference for hydroxybenzoic acids) [Tahara 2018]; metabolism (the UGT84A subfamily enzymes of Eucalyptus camaldulensis are responsible for constitutive production of 1-O-galloyl-beta-D-glucose, which is the first step of hydrolyzable tannin biosynthesis) [Tahara 2018]
Expression in Eucalyptus camaldulensis: gene expression of UGT84A25a/b and UGT84A26a/b is not induced by either short-term or long-term Al3+ treatment of roots [Tahara 2018]
Source tissue in Eucalyptus camaldulensis: leaf [Tahara 2018]; root [Tahara 2018]; stem [Tahara 2018]
pH optimum in Eucalyptus camaldulensis: 6 (assay at) [Tahara 2018]
Temperature optimum in Eucalyptus camaldulensis: 30 °C (assay at) [Tahara 2018]
Cloning in Eucalyptus camaldulensis: gene UGT84A25a, seven full-length candidate cDNAs are isolated from Eucalyptus camaldulensis by homology-based cloning and expressed in Escherichia coli as recombinant N-terminal His-tagged proteins, DNA and amino acid sequence determination and analysis, phylogenetic analysis. Reverse transcription quantitative real-time PCR enzyme expression analysis [Tahara 2018]; gene UGT84A25b, seven full-length candidate cDNAs are isolated from Eucalyptus camaldulensis by homology-based cloning and expressed in Escherichia coli as recombinant N-terminal His-tagged proteins, DNA and amino acid sequence determination and analysis, phylogenetic analysis. Reverse transcription quantitative real-time PCR enzyme expression analysis [Tahara 2018]; gene UGT84A26a, seven full-length candidate cDNAs are isolated from Eucalyptus camaldulensis by homology-based cloning and expressed in Escherichia coli as recombinant N-terminal His-tagged proteins, DNA and amino acid sequence determination and analysis, phylogenetic analysis. Reverse transcription quantitative real-time PCR enzyme expression analysis [Tahara 2018]; gene UGT84A26b, seven full-length candidate cDNAs are isolated from Eucalyptus camaldulensis by homology-based cloning and expressed in Escherichia coli as recombinant N-terminal His-tagged proteins, DNA and amino acid sequence determination and analysis, phylogenetic analysis. Reverse transcription quantitative real-time PCR enzyme expression analysis [Tahara 2018]
Purification in Eucalyptus camaldulensis: recombinant His-tagged enzyme from Escherichia coli by nickel affinity chromatography [Tahara 2018]
Names used in Eucalyptus camaldulensis: 1-O-galloyl-beta-D-glucose-forming UGT [Tahara 2018]; EcUGT1a [Tahara 2018]; EcUGT1b [Tahara 2018]; EcUGT2a [Tahara 2018]; EcUGT2b [Tahara 2018]; UDP-glucose:gallate glucosyltransferase [Tahara 2018]; UGT84A25a [Tahara 2018]; UGT84A25b [Tahara 2018]; UGT84A26a [Tahara 2018]; UGT84A26b [Tahara 2018]

Protein in Quercus rubra: studied in [Gross 1983, Gross 1982]
Natural substrates and products in Quercus rubra: UDPglucose + gallate <=> UDP + 1-O-galloyl-beta-D-glucose (physiological role probably is the formation of beta-glucogallin, the putative first intermediate in the biosynthesis of gallotannins; product: i.e. beta-glucogallin) [Gross 1983, Gross 1982]
Substrates and products in Quercus rubra: UDP-alpha-D-glucose + 4-hydroxybenzoate -> UDP + 1-O-(4-hydroxybenzoyl)-beta-D-glucopyranose (48% of activity compared to vanillate) [Gross 1983]; UDP-alpha-D-glucose + cinnamate -> UDP + 1-O-cinnamoyl-beta-D-glucose (9% of activity compared to vanillate) [Gross 1983]; UDP-glucose + p-coumarate -> UDP + 1-O-p-coumaroyl-beta-D-glucose (32% of activity compared to vanillate) [Gross 1983]; UDPglucose + 3,4,5-trimethoxybenzoate -> UDP + 1-O-3,4,5-trimethoxybenzoyl-beta-D-glucose (7% of activity compared to vanillate) [Gross 1983]; UDPglucose + anisate -> UDP + 1-O-anisoyl-beta-D-glucose (38% of activity compared to vanillate) [Gross 1983]; UDPglucose + benzoate -> UDP + benzoyl-beta-D-glucose (16% of activity compared to vanillate) [Gross 1983]; UDPglucose + ferulate -> UDP + 1-O-feruloyl-beta-D-glucose (35% of activity compared to vanillate) [Gross 1983]; UDPglucose + gallate <=> UDP + 1-O-galloyl-beta-D-glucose (52% of activity compared to vanillate; product: i.e. beta-glucogallin) [Gross 1983]; UDPglucose + m-coumarate -> UDP + 1-O-m-coumaroyl-beta-D-glucose (14% of activity compared to vanillate) [Gross 1983]; UDPglucose + protocatechuate -> UDP + protocatechuyl-beta-D-glucose (22% of activity compared to vanillate) [Gross 1983]; UDPglucose + sinapate -> UDP + 1-O-sinapoyl-beta-D-glucose (13% of activity compared to vanillate) [Gross 1983]; UDPglucose + vanillate -> UDP + vanilloyl-beta-D-glucose (best substrate) [Gross 1983]; UDPglucose + veratrate -> UDP + 1-O-veratroyl-beta-D-glucose (71% of activity compared to vanillate) [Gross 1983]; UDPglucose + gallate <=> UDP + 1-O-galloyl-beta-D-glucose (product: i.e. beta-glucogallin) [Gross 1982]
Inhibitors (-) in Quercus rubra: dithiothreitol (4 mM, slight) [Gross 1983]; UDP (strong) [Gross 1983]
KM in Quercus rubra: 0.57 mM for vanillate [Gross 1983]; 0.72 mM for veratrate [Gross 1983]; 1.11 mM for gallate [Gross 1983]; 3.45 mM for p-hydroxybenzoate [Gross 1983]; 1.1 mM for gallate [Gross 1982]; 2.3 mM for UDPglucose (reaction with gallate) [Gross 1982]
Specific activity in Quercus rubra: 0.0117 µmol/min/mg (reaction with gallate) [Gross 1983]
Source tissue in Quercus rubra: leaf [Gross 1983, Gross 1982]
Molecular weight in Quercus rubra: 68000 Da (gel filtration) [Gross 1983]
pH optimum in Quercus rubra: 6.5-7 [Gross 1983]; 7 (Tris-HCl or KHPO4- buffer) [Gross 1982]
pH range in Quercus rubra: 4.7-9 (50% of maximal activity at pH 4.7 and 9.0) [Gross 1983]; 5.5-8.5 (50% of maximal activity at pH 5.5 and 8.5) [Gross 1982]
Temperature optimum in Quercus rubra: 42 °C [Gross 1983]
Stability in Quercus rubra: 2-mercaptoethanol in extraction buffers stabilizes [Gross 1983]; diluted enzyme is unstable [Gross 1983]
Storage in Quercus rubra: 0-4°C, 1-2 weeks [Gross 1983]
Oxidation stability in Quercus rubra: O2-sensitive, mercaptoethanol stabilizes [Gross 1983]

References:
[Gross 1983] Gross, G. Partial purification and properties of UDP-glucose: vanillate 1-O-glucosyl transferase from oak leaves (1983), Phytochemistry, 22, 2179-2182.
[Gross 1982] Gross, G. Synthesis of beta-glucogallin from UDP-glucose and gallic acid by an enzyme preparation from oak leaves (1982), FEBS Lett., 148, 67-70.
[Tahara 2018] Tahara, K.; Nishiguchi, M.; Frolov, A.; Mittasch, J.; Milkowski, C. Identification of UDP glucosyltransferases from the aluminum-resistant tree Eucalyptus camaldulensis forming beta-glucogallin, the precursor of hydrolyzable tannins (2018), Phytochemistry, 152, 154-161 .